Automatic matches of the figure's words to Homo sapiens gene names (unchecked): APLNR, EPHB4, EFNB2, PIK3CA, PIK3CB, PIK3CD, PIK3CG, PIK3R3, PIK3R4, PIK3R5, PIK3R6, PIK3R1, PIK3R2, FGF2, VEGFA, VEGFB, VEGFC, VEGFD, PGF, KDR, ANGPT1, TM7SF2, ANGPT2, VPS51, TEK, CTNNB1, WNT1, WNT2, WNT2B, WNT3, WNT3A, WNT4, WNT6, WNT7A, WNT7B, WNT8A, WNT8B, WNT9A, WNT9B, WNT10A, WNT10B, WNT11, WNT16, WNT5A, WNT5B

Caption: Regulation of angiogenesis pathway by acupuncture for treating ischemic stroke. Acupuncture promotes angiogenesis through multiple pathways: acupuncture up-regulates Apelin-APJ system to induce endothelial cells proliferation; acupuncture promotes endothelial cells migration by modulating the EphB4/EphrinB2 signaling pathway and SDF-1/CXCD4 axis; acupuncture activates the Wnt/β-catenin signaling pathway to elevate the expressions of angiogenic factors (VEGF, bFGF, Ang-1, Ang-2, and Tie-2) and to reduce the level of anti-angiogenic factor (endostatin). PI3K, phosphoinositide 3 kinase; SDF-1α, stromal cell-derived factor-1 α; CXCR4, CXC chemokine receptor 4; VEGF, vascular endothelial growth factor; VEGFR2, VEGF receptor-2; bFGF, basic fibroblast growth factor; Ang-1, Angiopoietin-1; Ang-2, Angiopoietin-2; tyrosine kinase receptor 2 (Tie-2).
Paper: Potential mechanisms of acupuncture in enhancing cerebral perfusion of ischemic stroke. Lu Wang, et al. Front Neurol. 2022;13:1030747. PMC9650151, F3
Pathway figure: Mechanisms of acupuncture in enhancing cerebral perfusion of ischemic stroke
